Organism: Teredinibacter turnerae (strain ATCC 39867 / T7901)

Sub-pathway: L-histidine from 5-phospho-alpha-D-ribose 1-diphosphate
Step 1 of 9: ATP phosphoribosyltransferase, gene hisG (TERTU_3810), UniProt C5BSW3, EC 2.4.2.17
  1-(5-phospho-beta-D-ribosyl)-ATP + diphosphate = 5-phospho-alpha-D-ribose 1-diphosphate + ATP [RHEA:18473]
  Location: Cytoplasm
  Evidence for the pathway: by sequence model
Step 1 of 9: ATP phosphoribosyltransferase regulatory subunit, gene hisZ (TERTU_3552), UniProt C5BRH1
  Location: Cytoplasm
  Function: Required for the first step of histidine biosynthesis. May allow the feedback regulation of ATP phosphoribosyltransferase activity by histidine.
  Evidence for the pathway: by sequence model
Step 2 of 9: Phosphoribosyl-ATP pyrophosphatase, gene hisE (TERTU_3195), UniProt C6AR38, EC 3.6.1.31
  1-(5-phospho-beta-D-ribosyl)-ATP + H2O = 1-(5-phospho-beta-D-ribosyl)-5'-AMP + diphosphate + H(+) [RHEA:22828]
  Location: Cytoplasm
  Evidence for the pathway: by sequence model
Step 4 of 9: 1-(5-phosphoribosyl)-5-[(5-phosphoribosylamino)methylideneamino] imidazole-4-carboxamide isomerase, gene hisA (TERTU_0419), UniProt C5BMF4, EC 5.3.1.16
  1-(5-phospho-beta-D-ribosyl)-5-[(5-phospho-beta-D-ribosylamino)methylideneamino]imidazole-4-carboxamide = 5-[(5-phospho-1-deoxy-D-ribulos-1-ylimino)methylamino]-1-(5-phospho-beta-D-ribosyl)imidazole-4-carboxamide [RHEA:15469]
  Location: Cytoplasm
  Evidence for the pathway: by sequence model
Step 5 of 9: Imidazole glycerol phosphate synthase subunit HisF, gene hisF (TERTU_0420), UniProt C5BMF5, EC 4.3.2.10
  5-[(5-phospho-1-deoxy-D-ribulos-1-ylimino)methylamino]-1-(5-phospho-beta-D-ribosyl)imidazole-4-carboxamide + L-glutamine = D-erythro-1-(imidazol-4-yl)glycerol 3-phosphate + 5-amino-1-(5-phospho-beta-D-ribosyl)imidazole-4-carboxamide + L-glutamate + H(+) [RHEA:24793]
  Location: Cytoplasm
  Evidence for the pathway: by sequence model
Step 6 of 9: Imidazoleglycerol-phosphate dehydratase, gene hisB (TERTU_0417), UniProt C5BMF2, EC 4.2.1.19
  D-erythro-1-(imidazol-4-yl)glycerol 3-phosphate = 3-(imidazol-4-yl)-2-oxopropyl phosphate + H2O [RHEA:11040]
  Location: Cytoplasm
  Evidence for the pathway: by sequence model

Pathway: L-histidine biosynthesis (amino-acid biosynthesis) in Teredinibacter turnerae (strain ATCC 39867 / T7901).
